Type: synthetic organic

Targets:
- Basolateral Na-K-Cl symporter [SLC12A2] (inhibitor, inhibition, non-selective; pIC50 5.6; human; PMID 11882915)
- Kidney-specific Na-K-Cl symporter [SLC12A1] (inhibitor, inhibition, non-selective; pIC50 6.0; human; PMID 11882915)

Ligand: piretanide